Text mining of the figure suggests these Homo sapiens genes: TNF, CASP3, PDK4, CASP9

Caption: Schematic showing PDK4 as a checkpoint in NF-κB/TNF-mediated apoptosis. Under normal cellular conditions, PDK4 interacts with NF-κB/p65 and sequesters p65 in the cytoplasm. Mitochondria respiration and ROS production remain normal. TNF treatment can activate NF-κB (p50/p65 complex) signaling to promote the induction of pro-survival genes. Knockdown of PDK4 disrupts mitochondria respiration and generates excessive ROS; the latter facilitates PDK4 and p65 protein dissociation, and releases p65 to accelerate its nuclear translocation. Excessive ROS may also deplete cellular GSH and activate JNK. In this scenario, in the nucleus of PDK4-deficient cells, pro-survival genes are less/not responsive to p65 transactivation, whereas TNF is activated which in turn induces caspase-8 and the extrinsic apoptosis pathway. In addition, ROS leads to activation of caspase-9 and the intrinsic apoptosis pathway. Collectively, we propose that increased ROS, decreased GSH, and sustained JNK activation shift the pro-survival function NF-κB toward facilitating TNF-mediated apoptosis.
Paper: Loss of PDK4 switches the hepatic NF-κB/TNF pathway from pro-survival to pro-apoptosis. Jianguo Wu, et al. Hepatology. 2018 Mar 30 ;68(3):1111-1124. PMC6165716, F8
Pathway figure: Schematic showing PDK4 as a checkpoint in NFKB/TNF-mediated apoptosis
